Reaction: Glucuronide-conjugate of 3-methoxy-acetaminophen (MNXM744704) [side 1] = Glucuronide-conjugate of 3-methoxy-acetaminophen (MNXM744704) [side 2]
Mass and charge balanced. Transport between compartments.
Compounds:
- Glucuronide-conjugate of 3-methoxy-acetaminophen (MNXM744704; biggM:glc3meacp), C14H17NO9, charge 0, SMILES CC(=O)NC1=CC=C(O)C(OC2OC(C(=O)O)C(O)C(O)C2O)=C1

The same reaction in each source database:
- BiGG: Glucuronide-conjugate of 3-methoxy-acetaminophen [model boundary] = Glucuronide-conjugate of 3-methoxy-acetaminophen [extracellular]
- BiGG: Glucuronide-conjugate of 3-methoxy-acetaminophen [endoplasmic reticulum] = Glucuronide-conjugate of 3-methoxy-acetaminophen [cytosol]
- VMH: glucuronide-conjugate of 3-methoxy-acetaminophen [cytosol] => glucuronide-conjugate of 3-methoxy-acetaminophen [endoplasmic reticulum]
- VMH: glucuronide-conjugate of 3-methoxy-acetaminophen [extracellular] => glucuronide-conjugate of 3-methoxy-acetaminophen [cytosol]
- VMH: glucuronide-conjugate of 3-methoxy-acetaminophen [extracellular] => glucuronide-conjugate of 3-methoxy-acetaminophen [periplasm]

Names: Exchange reaction for glucuronide-conjugate of 3-methoxy-acetaminophen in hepatic vein

Source identifiers: BiGG EX_glc3meacp_e, BiGG GLC3MEACPitr, VMH GLC3MEACPitr, VMH GLC3MEACPt, VMH GLC3MEACPtex
MetaNetX MNXR156766
